Glycochenodeoxycholic Acid
organism not stated, Comparative Toxicogenomics Database, MeSH D005999

Effects on cell and tissue processes:
- Glycochenodeoxycholic Acid results in increased apoptotic process, in Hepatocytes, Cells, Cultured (PMID 11450444)
- Ursodeoxycholic Acid inhibits the reaction [Glycochenodeoxycholic Acid results in increased apoptotic process], in Hepatocytes, Cells, Cultured (PMID 11450444)
- ursodoxicoltaurine inhibits the reaction [Glycochenodeoxycholic Acid results in increased apoptotic process], in Hepatocytes, Cells, Cultured (PMID 11450444)
